Regulon: FlpA regulon
Species: Lactobacillus sakei subsp. sakei 23K
Database: RegPrecise 3
Biological process: Heavy metal resistance
Effector: Oxygen
Regulator family: CRP
Regulator locus tag: LSA1781
Regulog: FlpA - Lactobacillaceae
Regulator type: Transcription factor
Regulation mode: activator (repressor)
Size: 4 genes in 2 operons
Method: comparative genomics reconstruction; positions are relative to the first gene's start codon

Regulated operons:
Operon copZ-dps-flpA
  Site: AACTTGATGGCGATCAATTT at -79 (score 6.1)
  copZ (LSA1783): Copper chaperone
  dps (LSA1782): Non-specific DNA-binding protein Dps / Iron-binding ferritin-like antioxidant protein / Ferroxidase (EC 1.16.3.1)
  flpA (LSA1781): Heavy metal resistance transcriptional regulator FlpA, Crp family
Operon cadA
  Site: AACTTGATGGCTATCAAGTT at -75 (score 6.3)
  cadA (LSA1784): Lead, cadmium, zinc and mercury transporting ATPase (EC:3.6.3.-)
